metanil yellow
Rattus norvegicus, Comparative Toxicogenomics Database, MeSH C005108

Metanil yellow results in increased expression of protein:
- Ccnd1, Ccne1, Pcna (PMID 10906429)
- Gfap, Il1b, Tnf (PMID 34419739)

Metanil yellow results in decreased activity of protein:
- Cat, Gsr (PMID 26494366)
- Ache (PMID 34419739)
- Maob (PMID 39703340)

Metanil yellow results in decreased expression of protein:
- Calb1, Gpx1, Sod1, Syp (PMID 34419739)

Metanil yellow results in increased activity of protein:
- Got1, Gpt (PMID 30738991)
- Ache (PMID 37813177)

Metanil yellow results in decreased expression of:
- Fshb, Lhb (PMID 26494366)

Metanil yellow results in increased cleavage of protein:
- Casp3 (PMID 34419739)

Interactions in context:
- [metanil yellow co-treated with malachite green co-treated with sudan III] results in increased activity of ACHE protein (PMID 37813177)
- scutellarin inhibits the reaction [metanil yellow results in decreased activity of ACHE protein] (PMID 34419739)
- [Tartrazine co-treated with metanil yellow co-treated with 6-hydroxy-5-((p- sulfophenyl)azo)-2-naphthalenesulfonic acid disodium salt] results in increased expression of ALB protein (PMID 26862277)
- scutellarin inhibits the reaction [metanil yellow results in decreased expression of CALB1 protein] (PMID 34419739)
- scutellarin inhibits the reaction [metanil yellow results in increased cleavage of CASP3 protein] (PMID 34419739)
- alpha-Tocopherol inhibits the reaction [metanil yellow results in decreased activity of CAT protein] (PMID 30738991)
- Ascorbic Acid inhibits the reaction [metanil yellow results in decreased activity of CAT protein] (PMID 30738991)
- Eugenol inhibits the reaction [metanil yellow results in decreased activity of CAT protein] (PMID 30738991)
- [metanil yellow co-treated with malachite green co-treated with sudan III] results in decreased activity of CAT protein (PMID 37813177)
- [Tartrazine co-treated with metanil yellow co-treated with 6-hydroxy-5-((p- sulfophenyl)azo)-2-naphthalenesulfonic acid disodium salt] results in decreased activity of CAT protein (PMID 26862277)
- [Diethylnitrosamine co-treated with metanil yellow] results in increased expression of CCNB1 mRNA (PMID 12616621)
- [Diethylnitrosamine co-treated with metanil yellow] results in increased expression of CCNB1 protein (PMID 12616621)
- [Diethylnitrosamine co-treated with metanil yellow] results in increased expression of CCND1 mRNA (PMID 12616621)
- [Diethylnitrosamine co-treated with metanil yellow] results in increased expression of CCND1 protein (PMID 12616621)
- metanil yellow promotes the reaction [Diethylnitrosamine results in increased expression of CCND1 protein] (PMID 10906429)
- metanil yellow promotes the reaction [Diethylnitrosamine results in increased expression of CCNE1 protein] (PMID 10906429)
- [Diethylnitrosamine co-treated with metanil yellow] results in increased expression of CDK1 mRNA (PMID 12616621)
- [Diethylnitrosamine co-treated with metanil yellow] results in increased expression of CDK1 protein (PMID 12616621)
- [Diethylnitrosamine co-treated with metanil yellow] results in increased expression of CDK4 mRNA (PMID 12616621)
- [Diethylnitrosamine co-treated with metanil yellow] results in increased expression of CDK4 protein (PMID 12616621)
- scutellarin inhibits the reaction [metanil yellow results in increased expression of GFAP protein] (PMID 34419739)
- alpha-Tocopherol inhibits the reaction [metanil yellow results in increased activity of GOT1 protein] (PMID 30738991)
- Ascorbic Acid inhibits the reaction [metanil yellow results in increased activity of GOT1 protein] (PMID 30738991)
- Eugenol inhibits the reaction [metanil yellow results in increased activity of GOT1 protein] (PMID 30738991)
- alpha-Tocopherol inhibits the reaction [metanil yellow results in increased activity of GPT protein] (PMID 30738991)
- Ascorbic Acid inhibits the reaction [metanil yellow results in increased activity of GPT protein] (PMID 30738991)
- Eugenol inhibits the reaction [metanil yellow results in increased activity of GPT protein] (PMID 30738991)
- scutellarin inhibits the reaction [metanil yellow results in decreased expression of GPX1 protein] (PMID 34419739)
- scutellarin inhibits the reaction [metanil yellow results in increased expression of IL1B protein] (PMID 34419739)
- [Diethylnitrosamine co-treated with metanil yellow] results in increased expression of PCNA protein (PMID 11831363, 12616621)
- metanil yellow promotes the reaction [Diethylnitrosamine results in increased expression of PCNA protein] (PMID 10906429)
- scutellarin inhibits the reaction [metanil yellow results in decreased expression of SOD1 protein] (PMID 34419739)
- scutellarin inhibits the reaction [metanil yellow results in decreased expression of SYP protein] (PMID 34419739)
- scutellarin inhibits the reaction [metanil yellow results in increased expression of TNF protein] (PMID 34419739)

Effects on cell and tissue processes:
- [metanil yellow co-treated with malachite green co-treated with sudan III] results in increased acetylcholinesterase activity, in Hippocampus (PMID 37813177)
- [[metanil yellow co-treated with malachite green co-treated with sudan III] results in increased acetylcholinesterase activity] which results in increased activity of ACHE protein, in Hippocampus (PMID 37813177)
- metanil yellow results in increased acetylcholinesterase activity, in Frontal Lobe (PMID 37813177)
- metanil yellow results in increased acetylcholinesterase activity, in Hippocampus (PMID 37813177)
- [metanil yellow results in increased acetylcholinesterase activity] which results in increased activity of ACHE protein, in Frontal Lobe (PMID 37813177)
- [metanil yellow results in increased acetylcholinesterase activity] which results in increased activity of ACHE protein, in Hippocampus (PMID 37813177)
- [metanil yellow co-treated with malachite green co-treated with sudan III] results in increased apoptotic chromosome condensation, in Frontal Lobe (PMID 37813177)
- [metanil yellow co-treated with malachite green co-treated with sudan III] results in increased apoptotic chromosome condensation, in Hippocampus (PMID 37813177)
- metanil yellow results in increased apoptotic chromosome condensation, in Frontal Lobe, Neurons (PMID 37813177)
- metanil yellow results in increased apoptotic chromosome condensation, in Hippocampus, Neurons (PMID 37813177)
- [Tartrazine co-treated with metanil yellow co-treated with 6-hydroxy-5-((p- sulfophenyl)azo)-2-naphthalenesulfonic acid disodium salt] results in increased apoptotic chromosome condensation, in Liver (PMID 26862277)
- [metanil yellow co-treated with malachite green co-treated with sudan III] results in decreased catalase activity, in Frontal Lobe (PMID 37813177)
- [[metanil yellow co-treated with malachite green co-treated with sudan III] results in decreased catalase activity] which results in decreased activity of CAT protein, in Frontal Lobe (PMID 37813177)
- [[metanil yellow co-treated with malachite green co-treated with sudan III] results in increased detection of oxidative stress] which results in decreased catalase activity, in Frontal Lobe (PMID 37813177)
- [[[metanil yellow co-treated with malachite green co-treated with sudan III] results in increased detection of oxidative stress] which results in decreased catalase activity] which results in decreased activity of CAT protein, in Frontal Lobe (PMID 37813177)
- metanil yellow results in decreased catalase activity, in Frontal Lobe (PMID 37813177)
- [metanil yellow results in decreased catalase activity] which results in decreased activity of CAT protein, in Frontal Lobe (PMID 37813177)
- [metanil yellow results in increased detection of oxidative stress] which results in decreased catalase activity, in Frontal Lobe (PMID 37813177)
- [[metanil yellow results in increased detection of oxidative stress] which results in decreased catalase activity] which results in decreased activity of CAT protein, in Frontal Lobe (PMID 37813177)
- metanil yellow results in increased cerebellar Purkinje cell layer structural organization, in Brain, Cerebellum, Purkinje Cells (PMID 34419739)
- scutellarin inhibits the reaction [metanil yellow results in increased cerebellar Purkinje cell layer structural organization], in Brain, Cerebellum, Purkinje Cells (PMID 34419739)
- [Tartrazine co-treated with metanil yellow co-treated with 6-hydroxy-5-((p- sulfophenyl)azo)-2-naphthalenesulfonic acid disodium salt] results in increased collagen fibril organization, in Liver (PMID 26862277)
- [metanil yellow co-treated with malachite green co-treated with sudan III] results in increased detection of oxidative stress, in Frontal Lobe (PMID 37813177)
- [[metanil yellow co-treated with malachite green co-treated with sudan III] results in increased detection of oxidative stress] which results in decreased abundance of Glutathione, in Frontal Lobe (PMID 37813177)
- [[metanil yellow co-treated with malachite green co-treated with sudan III] results in increased detection of oxidative stress] which results in decreased abundance of Glutathione, in Hippocampus (PMID 37813177)
- [[metanil yellow co-treated with malachite green co-treated with sudan III] results in increased detection of oxidative stress] which results in decreased activity of CAT protein, in Frontal Lobe (PMID 37813177)
- [[metanil yellow co-treated with malachite green co-treated with sudan III] results in increased detection of oxidative stress] which results in decreased superoxide dismutase activity, in Frontal Lobe (PMID 37813177)
- [[metanil yellow co-treated with malachite green co-treated with sudan III] results in increased detection of oxidative stress] which results in increased abundance of Malondialdehyde, in Frontal Lobe (PMID 37813177)
- metanil yellow results in increased detection of oxidative stress, in Frontal Lobe (PMID 37813177)
- metanil yellow results in increased detection of oxidative stress, in Hippocampus (PMID 37813177)
- [metanil yellow results in increased detection of oxidative stress] which results in decreased abundance of Glutathione, in Frontal Lobe (PMID 37813177)
- [metanil yellow results in increased detection of oxidative stress] which results in decreased abundance of Glutathione, in Hippocampus (PMID 37813177)
- [metanil yellow results in increased detection of oxidative stress] which results in decreased activity of CAT protein, in Frontal Lobe (PMID 37813177)
- [metanil yellow results in increased detection of oxidative stress] which results in decreased superoxide dismutase activity, in Frontal Lobe (PMID 37813177)
- [metanil yellow results in increased detection of oxidative stress] which results in decreased superoxide dismutase activity, in Hippocampus (PMID 37813177)
- [metanil yellow results in increased detection of oxidative stress] which results in increased abundance of Malondialdehyde, in Frontal Lobe (PMID 37813177)
- [metanil yellow results in increased detection of oxidative stress] which results in increased abundance of Malondialdehyde, in Hippocampus (PMID 37813177)
- [Tartrazine co-treated with metanil yellow co-treated with 6-hydroxy-5-((p- sulfophenyl)azo)-2-naphthalenesulfonic acid disodium salt] affects glutathione metabolic process, in Liver (PMID 26862277)
- [[Tartrazine co-treated with metanil yellow co-treated with 6-hydroxy-5-((p- sulfophenyl)azo)-2-naphthalenesulfonic acid disodium salt] affects glutathione metabolic process] which results in decreased abundance of Glutathione, in Liver (PMID 26862277)
- metanil yellow results in decreased glutathione peroxidase activity, in Brain (PMID 26494366)
- metanil yellow results in decreased glutathione transferase activity, in Brain (PMID 26494366)
- [metanil yellow co-treated with malachite green co-treated with sudan III] results in decreased learning (PMID 37813177)
- metanil yellow results in decreased learning (PMID 37813177)
- metanil yellow results in increased lipid catabolic process, in Brain (PMID 26494366)
- [Tartrazine co-treated with metanil yellow co-treated with 6-hydroxy-5-((p- sulfophenyl)azo)-2-naphthalenesulfonic acid disodium salt] results in increased lipid oxidation, in Liver (PMID 26862277)
- [[Tartrazine co-treated with metanil yellow co-treated with 6-hydroxy-5-((p- sulfophenyl)azo)-2-naphthalenesulfonic acid disodium salt] results in increased lipid oxidation] which results in increased abundance of Malondialdehyde, in Liver (PMID 26862277)
- metanil yellow affects locomotory behavior, in Brain (PMID 39703340)
- [metanil yellow co-treated with malachite green co-treated with sudan III] results in decreased NADH dehydrogenase (ubiquinone) activity, in Hippocampus (PMID 37813177)
- metanil yellow results in decreased NADH dehydrogenase (ubiquinone) activity, in Brain, Corpus Striatum (PMID 39703340)
- metanil yellow results in decreased NADH dehydrogenase (ubiquinone) activity, in Frontal Lobe (PMID 37813177)
- metanil yellow results in decreased NADH dehydrogenase (ubiquinone) activity, in Hippocampus (PMID 37813177)
- Eugenol inhibits the reaction [metanil yellow results in increased necrotic cell death], in Liver, Hepatocytes (PMID 30738991)
- Eugenol inhibits the reaction [metanil yellow results in increased necrotic cell death], in Kidney Glomerulus, Kidney Tubules (PMID 30738991)
- metanil yellow results in increased necrotic cell death, in Liver, Hepatocytes (PMID 30738991)
- metanil yellow results in increased necrotic cell death, in Kidney Glomerulus, Kidney Tubules (PMID 30738991)
- [Tartrazine co-treated with metanil yellow co-treated with 6-hydroxy-5-((p- sulfophenyl)azo)-2-naphthalenesulfonic acid disodium salt] results in increased necrotic cell death, in Liver (PMID 26862277)
- alpha-Tocopherol inhibits the reaction [[metanil yellow results in increased negative regulation of catalase activity] which results in decreased activity of CAT protein], in Liver, Kidney (PMID 30738991)
- Ascorbic Acid inhibits the reaction [[metanil yellow results in increased negative regulation of catalase activity] which results in decreased activity of CAT protein], in Liver, Kidney (PMID 30738991)
- Eugenol inhibits the reaction [[metanil yellow results in increased negative regulation of catalase activity] which results in decreased activity of CAT protein], in Liver, Kidney (PMID 30738991)
- metanil yellow results in increased negative regulation of catalase activity, in Brain, Corpus Striatum (PMID 39703340)
- [metanil yellow results in increased negative regulation of catalase activity] which results in decreased activity of CAT protein, in Liver, Kidney (PMID 30738991)
- metanil yellow results in increased negative regulation of glutathione biosynthetic process, in Brain, Corpus Striatum (PMID 39703340)
- Eugenol inhibits the reaction [metanil yellow results in increased negative regulation of superoxide dismutase activity], in Liver, Kidney (PMID 30738991)
- metanil yellow results in increased negative regulation of superoxide dismutase activity, in Liver, Kidney (PMID 30738991)
- metanil yellow results in increased negative regulation of superoxide dismutase activity, in Brain, Corpus Striatum (PMID 39703340)
- metanil yellow results in increased positive regulation of lipid catabolic process, in Brain, Corpus Striatum (PMID 39703340)
- metanil yellow results in increased positive regulation of lipid catabolic process, in Brain, Cerebellum (PMID 34419739)
- scutellarin inhibits the reaction [metanil yellow results in increased positive regulation of lipid catabolic process], in Brain, Cerebellum (PMID 34419739)
- metanil yellow results in decreased short-term memory (PMID 37813177)
- [metanil yellow co-treated with malachite green co-treated with sudan III] results in decreased succinate dehydrogenase (ubiquinone) activity, in Frontal Lobe (PMID 37813177)
- [metanil yellow co-treated with malachite green co-treated with sudan III] results in decreased succinate dehydrogenase (ubiquinone) activity, in Hippocampus (PMID 37813177)
- metanil yellow results in decreased succinate dehydrogenase (ubiquinone) activity, in Frontal Lobe (PMID 37813177)
- metanil yellow results in decreased succinate dehydrogenase (ubiquinone) activity, in Hippocampus (PMID 37813177)
- [metanil yellow co-treated with malachite green co-treated with sudan III] results in decreased superoxide dismutase activity, in Frontal Lobe (PMID 37813177)
- metanil yellow results in decreased superoxide dismutase activity, in Brain (PMID 26494366)
- metanil yellow results in decreased superoxide dismutase activity, in Frontal Lobe (PMID 37813177)
- metanil yellow results in decreased superoxide dismutase activity, in Hippocampus (PMID 37813177)
- [Tartrazine co-treated with metanil yellow co-treated with 6-hydroxy-5-((p- sulfophenyl)azo)-2-naphthalenesulfonic acid disodium salt] results in decreased superoxide dismutase activity, in Liver (PMID 26862277)
